A drug

Properties
Formula: C22H31N3O5. H2O
Exact mass: 435.2369
Mol weight: 435.51

Efficacy
Antihypertensive, Angiotensin-converting enzyme inhibitor

Targets
ACE (CD143)

Pathways of the targets
Renin-angiotensin system (hsa04614)

Class
Cardiovascular agent
DG01925  Renin-angiotensin system inhibitor
DG01501  Angiotensin-converting enzyme inhibitor
DG03231  Antihypertensive
DG01501  Angiotensin-converting enzyme inhibitor

Name of this drug: Cilazapril (USAN)
KEGG drug D01069
Also called: Cilazapril hydrate (JP18); Inhibace (TN)

Classification
Anatomical Therapeutic Chemical (ATC) classification > C CARDIOVASCULAR SYSTEM > C09 AGENTS ACTING ON THE RENIN-ANGIOTENSIN SYSTEM > C09A ACE INHIBITORS, PLAIN > C09AA ACE inhibitors, plain > C09AA08 Cilazapril
Drug groups > Cardiovascular agent > DG01925  Renin-angiotensin system inhibitor > DG01501  Angiotensin-converting enzyme inhibitor > DG00340  Cilazapril
Drug groups > Cardiovascular agent > DG03231  Antihypertensive > DG01501  Angiotensin-converting enzyme inhibitor > DG00340  Cilazapril
Target-based classification of drugs > Peptidases and inhibitors > Metallo peptidases > Family M2 > ACE (CD143)
Drugs listed in the Japanese Pharmacopoeia > Chemicals

Comment
Active form of prodrug: Cilazaprilat
ATC code: C09AA08
Chemical structure group: DG00340

Cross-references
CAS: 92077-78-6
PubChem: 7848132
ChEBI: 145568
LigandBox: D01069
NIKKAJI: J1.634.622E
